Regulated entity: OPRL1
Type: protein
Organism: Homo sapiens
Identifier: P41146
Protein name: Nociceptin receptor

Curated causal relations that act on it:
- nociceptin (small molecule) up-regulates the activity of OPRL1 by chemical activation.
  Evidence (PMID 31160049; Homo sapiens, HEK-293A cell; Ligand-GPCR dataset): Here we systematically quantified ligand-induced interactions between 148 GPCRs and all 11 unique G alpha subunit C-termini. For each receptor, we probed chimeric G alpha subunit activation via a transforming growth factor-alpha (TGF alpha) shedding response in HEK293 cells lacking endogenous Gq/11- and G12/13- signaling.   We defined positive coupling if any member of the subfamily scored LogRAi ≥ -1 and negative coupling if all of the members scored LogRAi < -1 (Figure 3A-B). ROC analysis gives AUC = 0.78 (Figure S4A) when considering high-confidence known coupling data and suggested a threshold of LogRAi ≥ -1.0 for defining true couplings.   The score associated to this interaction has a LogRAi ≥ -1.0.